Organism: Mus musculus
Assembly: Heterotetramer

Components:
- Atrip (ATR-interacting protein, UniProt Q8BMG1), 2 copies
- Atr (Serine/threonine-protein kinase ATR, UniProt Q9JKK8), 2 copies

EC: 2.7.11.1
Evidence: physical interaction evidence used in manual assertion (ECO:0000353); intact:EBI-5242303
References: PMID 28036033

Complex: ATR-ATRIP DNA damage-sensing kinase complex
Complex Portal accession: CPX-3623

Master regulator of the DNA damage response controlling a signaling cascade required for the maintenance of genomic integrity. Activated by RPA complex-coated single-stranded DNA at the site of DNA double-strand breaks and stalled replication forks. Appears to control the production of an adequate and balanced pool of deoxyribonucleotides and maintain replication fork stability.

Properties: The complex consists of two Atr monomers in distinct conformations. Atrip locks the N-termini of the two ATRtr monomers to favor Atr-Atrip complex formation and functional diversity. The isolated “head-head” and “tail-tail” each adopts a pseudo 2-fold symmetry. The catalytic pockets face outward and substrate access is not restricted by inhibitory elements.

Gene Ontology: nucleobase-containing compound metabolic process (GO:0006139); regulation of double-strand break repair (GO:2000779); nucleus (GO:0005634); protein serine/threonine kinase activity (GO:0004674); ATR-ATRIP complex (GO:0070310)